Pathway figure: Impact of co-mutations on the microenvironment of KRAS-mutant lung adenocarcinoma
Paper: Co-occurring genomic alterations in non-small cell lung cancer biology and therapy. Ferdinandos Skoulidis, et al. Nat Rev Cancer. ;19(9):495-509. PMC7043073, F3
Text mining of the figure suggests these Homo sapiens genes: MYC, KEAP1, TP53
Text mining of the figure suggests these Mus musculus genes: Myc, It, Keap1

Caption: Schematic representation of co-mutation-associated changes in the immune and non-immune microenvironment of KRAS-mutant lung adenocarcinoma (LUAD). (a) LKB1 inactivation promotes epigenetic suppression of STING and insensitivity to cytosolic DNA that accumulates in the cytoplasm of KRAS- and LKB1-mutant (KL) cells due to dysfunctional mitochondria. KL tumors are further characterized by a pro-inflammatory cytokine milieu with accumulation of immunosuppressive neutrophils, marked paucity of CD4+ and CD8+ T-cells and evidence of T-cell exhaustion, . The potential contributions of immune cell metabolic restriction, altered angiogenesis and acidification of the tumor microenvironment (highlighted in blue) to the immune-inert phenotype of KL tumors remain as yet unexplored, but represent plausible directions for future study. (b) MYC fosters immune evasion of murine KrasG12D- driven LUADs through IL-23- mediated expulsion of T, B and NK cells and CCL9-mediated macrophage recruitment and secretion of immunosuppressive VEGF. (c) KEAP1 mutations, which frequently co-occur with mutations in LKB1, particularly in the context of KRAS-mutant LUAD, have also been associated with low intra-tumoral density of infiltrating T- and B- lymphocytes, although the possible role of KEAP1 loss on NK cell infiltration remains unclear. Stabilization of NRF2 as a result of KEAP1 inactivation may further promote reduced expression of STING through post-transcriptional regulation. (d) Finally, somatic TP53 mutations have been shown to mediate NF-κB pathway activation in Kras-mutant murine models of LUAD. Although TP53 mutations have been associated with reduced production of chemokines required for the recruitment of NK and T cells in some models and human tumors, in the context of KRAS-mutant LUAD TP53 co-alterations promote an inflamed tumor immune microenvironment with increased production of interferon γ (IFNγ) and increased expression of PD-L1 on the surface of tumor cells, , .
